Automatic matches of the figure's words to Homo sapiens gene names (unchecked): PXN, SRC, PTEN

Caption: Schematic diagram of a working model of PFOA stimulation of lung cancer metastasis. PFOA is significantly accumulated in lung adenocarcinoma patients, particularly in those with metastasis. PFOA primarily enters the body through dietary intake. This chemical is then transported systemically and accumulates in the lungs. PFOA directly influences tumor cells, facilitating the metastasis of lung cancer cells by regulating cytoskeletal dynamics and cellular stiffness. The softening of tumor cells contributes to the reduced adhesion to the extracellular matrix (ECM), enhanced immune evasion, and increased stemness, collectively driving tumor metastasis. Integrins on the cell membrane are potential targets of PFOA that activate the downstream FAK-PI3K-Akt signaling pathway to promote lung cancer development and metastasis. (Created in BioRender. BioRender.com.)
Paper: Increased perfluorooctanoic acid accumulation facilitates the migration and invasion of lung cancer cells via remodeling cell mechanics. Jie Mei, et al. Proc Natl Acad Sci U S A. 2024 Dec 12;121(51). PMC11665856, F7
Pathway figure: A working model of PFOA stimulation of lung cancer metastasis
